Reactions recorded in ECMDB (Escherichia coli K-12 MG1655)

4,6-Dideoxy-4-oxo-dTDP-D-glucose <=> dTDP-4-Dehydro-6-deoxy-L-mannose
Adenosine triphosphate + Ammonia + Carbon dioxide <=> ADP + Carbamoylphosphate
Adenosine triphosphate + Carbamic acid <=> ADP + Carbamoylphosphate
Phosphoadenosine phosphosulfate + Water <=> Adenosine phosphosulfate + Phosphate
Adenosine triphosphate + Oxalacetic acid <=> ADP + Carbon dioxide + Phosphoenolpyruvic acid
Adenosine triphosphate + L-Cysteine + L-Glutamate <=> ADP + gamma-Glutamylcysteine + Hydrogen ion + Phosphate
N-Acetyl-D-glucosamine(anhydrous)N-Acetylmuramyl-tetrapeptide + Water => D-Alanine + N-Acetyl-D-glucosamine(anhydrous)N-Acetylmuramyl-tripeptide (PMID 21988831)
Acetyl-CoA + L-Glutamate <=> N-Acetyl-L-alanine + Coenzyme A + Hydrogen ion + N-Acetylglutamic acid
N-Acetylornithine + Water <=> Acetic acid + Ornithine + L-Ornithine
Glycine + Lipoylprotein <=> S-Aminomethyldihydrolipoylprotein + Carbon dioxide
Glycine + Tetrahydrofolic acid + NAD <=> 5,10-Methylene-THF + Ammonia + Carbon dioxide + NADH + Hydrogen ion
N5-Formyl-H4F + Hydrogen ion => Water + 5,10-Methenyltetrahydrofolate
2-Polyprenyl-6-methoxyphenol + Oxygen <=> 2-Polyprenyl-6-methoxy-1,4-benzoquinone + Water
3-Octaprenyl-4-hydroxybenzoate + Hydrogen ion => 2-Octaprenylphenol + Carbon dioxide
Guanosine 3'-diphosphate 5'-triphosphate + Water <=> Hydrogen ion + Phosphate + Guanosine 3',5'-bis(diphosphate)
Adenosine triphosphate + Polyphosphate <=> ADP
2 5-Aminolevulinic acid <=> Hydrogen ion + 2 Water + Porphobilinogen
2 5-Aminolevulinic acid <=> Porphobilinogen + 2 Water
Hydroxymethylbilane <=> Water + Uroporphyrinogen III
4 Porphobilinogen + Water <=> Hydroxymethylbilane + 4 Ammonia
Argininosuccinic acid <=> L-Arginine + Fumaric acid
Adenosine triphosphate <=> Cyclic AMP + Pyrophosphate
Guanosine triphosphate <=> Cyclic GMP + Pyrophosphate
Meso-2,6-Diaminoheptanedioate <=> L-Lysine + Carbon dioxide
Pyruvic acid + Ubiquinone-1 + Water <=> Acetic acid + Ubiquinol-8 + Carbon dioxide
alpha-Amino acid + Water + Acceptor <=> 2-Oxo acid + Ammonia + Reduced acceptor
gamma-Glutamyl-gamma-butyraldehyde + Water + NADP <=> 4-(Glutamylamino) butanoate + 2 Hydrogen ion + NADPH
D-4'-Phosphopantothenate + Cytidine triphosphate + L-Cysteine => 4-Phosphopantothenoylcysteine + Cytidine monophosphate + Hydrogen ion + Pyrophosphate
Deoxyuridine triphosphate + Water <=> dUMP + Hydrogen ion + Pyrophosphate
N-Acetyl-L-alanine + Adenosine triphosphate + N-Acetylglutamic acid <=> N-Acetyl-L-glutamyl 5-phosphate + ADP
Orotidylic acid + Pyrophosphate <=> Orotic acid + Phosphoribosyl pyrophosphate
Adenosine triphosphate + 2'-Deoxyguanosine 5'-monophosphate <=> ADP + dGDP
Glycolic acid + Oxygen <=> Glyoxylic acid + Hydrogen peroxide
4-Hydroxybenzoic acid + Octaprenyl diphosphate => 3-Octaprenyl-4-hydroxybenzoate + Pyrophosphate
Choline + Acceptor <=> Betaine aldehyde + Reduced acceptor
Betaine aldehyde + Water + NADP => Betaine + 2 Hydrogen ion + NADPH
Adenosine triphosphate + 5-Aminoimidazole ribonucleotide + Hydrogen carbonate <=> ADP + Phosphate + 5-carboxyamino-1-(5-phospho-D-ribosyl)imidazole
Adenosine triphosphate + D-Ribose-5-phosphate <=> Adenosine monophosphate + Hydrogen ion + Phosphoribosyl pyrophosphate (R01049; PMID 22102590, 21988831)
5-carboxyamino-1-(5-phospho-D-ribosyl)imidazole <=> 5-Amino-1-(5-phospho-D-ribosyl)imidazole-4-carboxylate
L-Aspartic acid <=> Fumaric acid + Ammonia
L-Aspartic acid <=> Hydrogen ion + Fumaric acid + Ammonia
Guanosine diphosphate mannose <=> GDP-4-Dehydro-6-deoxy-D-mannose + Water
Adenosine triphosphate + L-Homoserine <=> ADP + Hydrogen ion + O-Phosphohomoserine
Adenosine triphosphate + Pyridoxal <=> ADP + Hydrogen ion + Pyridoxal 5'-phosphate
Fructose 6-phosphate + L-Glutamine <=> Glucosamine 6-phosphate + L-Glutamate
Uridine triphosphate + Glucosamine-1P <=> Pyrophosphate + Uridine diphosphate-N-acetylglucosamine
Acetyl-CoA + alpha-D-Glucosamine 1-phosphate <=> Coenzyme A + Glucosamine-1P
4-(Cytidine 5'-diphospho)-2-C-methyl-D-erythritol + Adenosine triphosphate <=> 2-Phospho-4-(cytidine 5'-diphospho)-2-C-methyl-D-erythritol + ADP + Hydrogen ion (R05634; PMID 22102590, 21988831)
L-Glutamyl-tRNA(Glu) + Hydrogen ion + NADPH => (S)-4-Amino-5-oxopentanoate + NADP + tRNA (Glu) (PMID 21988831)
Guanosine triphosphate + RNA <=> Pyrophosphate
D-Arabinose 5-phosphate + Water + Phosphoenolpyruvic acid <=> 3-Deoxy-D-manno-octulosonate 8-phosphate + Phosphate (R03254; PMID 21988831)
N10-Formyl-THF + Water <=> Formic acid + Hydrogen ion + Tetrahydrofolic acid (R00944; PMID 22102590, 21988831)
Glucose 1-phosphate + Hydrogen ion + Uridine triphosphate <=> Pyrophosphate + UDP-Glucose (R00289; PMID 21988831)
Adenosine triphosphate + Deoxyuridine => ADP + dUMP + Hydrogen ion (R02099; PMID 21988831)
Adenosine triphosphate + Glycine + tRNA(Gly) <=> Adenosine monophosphate + Glycyl-tRNA(Gly) + Pyrophosphate
Formyl-L-methionyl peptide + Water <=> Formic acid + Methionyl peptide
NADPH + Hydrogen ion + 2 Quinone <=> NADP + 2 Semiquinone
3-Dehydro-shikimate + Hydrogen ion + NADPH <=> NADP + Shikimic acid
Indole + L-Serine => Water + L-Tryptophan
L-Serine + Indole <=> L-Tryptophan + Water